bs (ZFIN:ZDB-GENE-131004-2)
GO-CAM causal activity model. Organism: Danio rerio.

Annotated activities:
- ZDB-GENE-131004-2 acts causally upstream of or within developmental pigmentation [PMID 23639161]